EC 2.3.1.82: aminoglycoside 6'-N-acetyltransferase (BRENDA) (part 4 of 5)
Reaction: acetyl-CoA + kanamycin-B = CoA + N6'-acetylkanamycin-B

kcat (continued):
- 0.2 s-1 for amikacin (pH not specified in the publication, temperature not specified in the publication); Serratia marcescens [Tada 2016]
- 0.2 s-1 for neomycin (pH 6.0, 37°C, wild-type enzyme); Enterococcus faecium [Draker 2004]
- 0.2 s-1 for netilmicin (pH 7.5); Serratia marcescens [Kim 2006]
- 0.205 s-1 for neomycin C (pH 6.0, 37°C); Enterococcus faecium [Wright 1997]
- 0.205 s-1 for neomycin C (pH 6.0, 37°C, wild-type enzyme); Enterococcus faecium [Draker 2003]
- 0.207 s-1 for kanamycin (pH 7.5, 25°C); uncultured bacterium [Xu 2017]
- 0.23 s-1 for acetyl-CoA (pH 6.0, 37°C, mutant enzyme L76A); Enterococcus faecium [Draker 2004]
- 0.23 s-1 for ribostamycin (pH 6.0, 37°C, mutant enzyme H74A); Enterococcus faecium [Draker 2004]
- 0.25 s-1 for dibekacin (pH not specified in the publication, temperature not specified in the publication); Stenotrophomonas maltophilia [Tada 2014]
- 0.27 s-1 for kanamycin A (pH 6.0, 37°C, mutant enzyme L76A); Enterococcus faecium [Draker 2004]
- 0.28 s-1 for fortimicin A (pH 7.5, 37°C, wild-type AAC(6')-Ie); Enterococcus sp. [Boehr 2003]
- 0.29 s-1 for amikacin (wild-type enzyme); Enterococcus faecium [Chu 2008]
- 0.3 s-1 for neomycin (wild-type enzyme); Enterococcus faecium [Chu 2008]
- 0.3 s-1 for netilmicin (pH not specified in the publication, temperature not specified in the publication); Stenotrophomonas maltophilia [Tada 2014]
- 0.3 s-1 for tobramycin (pH 6.0, 37°C, mutant enzyme H74A); Enterococcus faecium [Draker 2004]
- 0.317 s-1 for propionyl-CoA (pH 6.0, 37°C); Enterococcus faecium [Wright 1997]
- 0.32 s-1 for neomycin (pH not specified in the publication, temperature not specified in the publication); Stenotrophomonas maltophilia [Tada 2014]
- 0.328 s-1 for amikacin (pH 8.0, 37°C); Acinetobacter haemolyticus [Stogios 2017]
- 0.338 s-1 for ribostamycin (pH 6.0, 37°C); Enterococcus faecium [Wright 1997]
- 0.338 s-1 for ribostamycin (pH 6.0, 37°C, wild-type enzyme); Enterococcus faecium [Draker 2003]
- 0.34 s-1 for ribostamycin (pH 6.0, 37°C, wild-type enzyme); Enterococcus faecium [Draker 2004]
- 0.35 s-1 for ribostamycin (pH 6.0, 37°C, mutant enzyme E72A); Enterococcus faecium [Draker 2004]
- 0.37 s-1 for sisomicin (pH 6.0, 37°C); Enterococcus faecium [Wright 1997]
- 0.38 s-1 for neamine (pH 6.0, 37°C, mutant enzyme L76A); Enterococcus faecium [Draker 2004]
- 0.388 s-1 for gentamicin B (pH 6.0, 37°C); Enterococcus faecium [Wright 1997]
- 0.4 s-1 for acetyl-CoA (pH 6.0, 37°C, wild-type enzyme); Enterococcus faecium [Draker 2004]
- 0.403 s-1 for acetyl-CoA (pH 6.0, 37°C); Enterococcus faecium [Wright 1997]
- 0.403 s-1 for acetyl-CoA (pH 6.0, 37°C, wild-type enzyme); Enterococcus faecium [Draker 2003]
- 0.419 s-1 for neamine (pH 6.0, 37°C); Enterococcus faecium [Wright 1997]
- 0.419 s-1 for neamine (pH 6.0, 37°C, wild-type enzyme); Enterococcus faecium [Draker 2003]
- 0.42 s-1 for neamine (pH 6.0, 37°C, wild-type enzyme); Enterococcus faecium [Draker 2004]
- 0.43 s-1 for neamine (pH 7.5, 37°C, wild-type AAC(6')-Ie); Enterococcus sp. [Boehr 2003]
- 0.44 s-1 for neamine (pH 6.0, 37°C, mutant enzyme E72A); Enterococcus faecium [Draker 2004]
- 0.45 s-1 for fortimicin A (pH 7.5, 37°C, mutant AAC(6')-Ie Y96F); Enterococcus sp. [Boehr 2003]
- 0.466 s-1 for butirosin (pH 6.0, 37°C); Enterococcus faecium [Wright 1997]
- 0.49 s-1 for sisomicin (pH not specified in the publication, temperature not specified in the publication); Serratia marcescens [Tada 2016]
- 0.496 s-1 for amikacin (pH 8.0, 37°C); Acinetobacter baumannii [Stogios 2017]
- 0.5 s-1 for gentamicin (pH 7.5); Serratia marcescens [Kim 2006]
- 0.512 s-1 for netilmicin (pH 6.0, 37°C); Enterococcus faecium [Wright 1997]
- 0.55 s-1 for kanamycin A (pH 6.0, 37°C, mutant enzyme E72A); Enterococcus faecium [Draker 2004]
- 0.57 s-1 for arbekacin (pH not specified in the publication, temperature not specified in the publication); Stenotrophomonas maltophilia [Tada 2014]
- 0.62 s-1 for isepamicin (pH 8.0, 37°C); Acinetobacter baumannii [Stogios 2017]
- 0.632 s-1 for dibekacin (pH 6.0, 37°C); Enterococcus faecium [Wright 1997]
- 0.67 s-1 for tobramycin (pH not specified in the publication, temperature not specified in the publication); Serratia marcescens [Tada 2016]
- 0.73 s-1 for netilmicin (pH not specified in the publication, temperature not specified in the publication); Serratia marcescens [Tada 2016]
- 0.779 s-1 for isepamicin (pH 8.0, 37°C); Acinetobacter haemolyticus [Stogios 2017]
- 0.8 s-1 for acetyl-CoA (pH 7.5); Serratia marcescens [Kim 2006]
- 0.8 s-1 for kanamycin A (pH 7.5); Serratia marcescens [Kim 2006]
- 0.8 s-1 for tobramycin (wild-type enzyme); Enterococcus faecium [Chu 2008]
- 0.816 s-1 for kanamycin A (pH 6.0, 37°C); Enterococcus faecium [Wright 1997]
- 0.816 s-1 for kanamycin A (pH 6.0, 37°C, wild-type enzyme); Enterococcus faecium [Draker 2003]
- 0.82 s-1 for kanamycin A (pH 6.0, 37°C, wild-type enzyme); Enterococcus faecium [Draker 2004]
- 0.89 s-1 for tobramycin (pH 6.0, 37°C, mutant enzyme L76A); Enterococcus faecium [Draker 2004]
- 0.99 s-1 for acetyl-CoA (pH 6.0, 37°C, mutant enzyme E72A); Enterococcus faecium [Draker 2004]
- 1 s-1 for acetyl-CoA (reaction with AAC (6')-Ib' domain); Pseudomonas aeruginosa [Kim 2007]
- 1.01 s-1 for gentamicin C (wild-type enzyme); Enterococcus faecium [Chu 2008]
- 1.03 s-1 for acetyl-CoA (AAC(6')-Ib-cr variant); Escherichia coli [Vetting 2008]
- 1.03 s-1 for Ciprofloxacin (AAC(6')-Ib-cr variant); Escherichia coli [Vetting 2008]
- 1.08 s-1 for kanamycin B (pH 6.0, 37°C); Enterococcus faecium [Wright 1997]
- 1.08 s-1 for Norfloxacin (AAC(6')-Ib-cr variant); Escherichia coli [Vetting 2008]
- 1.1 s-1 for kanamycin A (pH 7.5, 37°C, mutant AAC(6')-Ie Y96F); Enterococcus sp. [Boehr 2003]
- 1.1 s-1 for neomycin (pH 6.0, 37°C, mutant enzyme E72A); Enterococcus faecium [Draker 2004]
- 1.1 s-1 for tobramycin (pH 6.0, 37°C, mutant enzyme E72A); Enterococcus faecium [Draker 2004]
- 1.1 s-1 for tobramycin (pH 6.0, 37°C, wild-type enzyme); Enterococcus faecium [Draker 2004]
- 1.11 s-1 for gentamicin (full length enzyme, pH 7.5, 25°C); Serratia marcescens [Green 2013]
- 1.11 s-1 for tobramycin (pH 6.0, 37°C); Enterococcus faecium [Wright 1997]
- 1.17 s-1 for gentamycin (pH 7.5, 25°C); uncultured bacterium [Xu 2017]
- 1.2 s-1 for acetyl-CoA (pH 7.5, 37°C, wild-type AAC(6')-Ie); Enterococcus sp. [Boehr 2003]
- 1.2 s-1 for tobramycin (pH 7.5, 25°C); uncultured bacterium [Xu 2017]
- 1.3 s-1 for acetyl-CoA (pH 7.5, 37°C, mutant AAC(6')-Ie Y96F); Enterococcus sp. [Boehr 2003]
- 1.3 s-1 for dibekacin (reaction with AAC (6')-Ib' domain); Pseudomonas aeruginosa [Kim 2007]
- 1.3 s-1 for neamine (pH 7.5, 37°C, mutant AAC(6')-Ie Y96F); Enterococcus sp. [Boehr 2003]
- 1.3 s-1 for netilmicin (reaction with AAC (6')-Ib' domain); Pseudomonas aeruginosa [Kim 2007]
- 1.51 s-1 for acetyl-CoA (pH 7.5, 25°C); uncultured bacterium [Xu 2017]
- 1.61 s-1 for acetyl-CoA (wild-type enzyme); Enterococcus faecium [Chu 2008]
- 1.62 s-1 for acetyl-CoA (full length enzyme, pH 7.5, 25°C); Serratia marcescens [Green 2013]
- 1.68 s-1 for kanamycin A (wild-type enzyme); Enterococcus faecium [Chu 2008]
- 1.7 s-1 for kanamycin A (pH 7.5, 37°C, wild-type AAC(6')-Ie); Enterococcus sp. [Boehr 2003]
- 1.91 s-1 for netilmicin (full length enzyme, pH 7.5, 25°C); Serratia marcescens [Green 2013]
- 10 s-1 for kanamycin (pH not specified in the publication, temperature not specified in the publication); Serratia marcescens [Tada 2016]
- 11.1 s-1 for neomycin (isolated AAC(6') domain, pH 7.5, 25°C); Serratia marcescens [Green 2013]
- 12.1 s-1 for acetyl-CoA (isolated AAC(6') domain, pH 7.5, 25°C); Serratia marcescens [Green 2013]
- 17 s-1 for arbekacin (pH not specified in the publication, temperature not specified in the publication); Serratia marcescens [Tada 2016]
- 2 s-1 for gentamicin (reaction with AAC (6')-Ib' domain); Pseudomonas aeruginosa [Kim 2007]
- 2.13 s-1 for kanamycin (isolated AAC(6') domain, pH 7.5, 25°C); Serratia marcescens [Green 2013]
- 2.27 s-1 for kanamycin B (AAC(6')-Ib, wild type); Escherichia coli [Vetting 2008]
- 2.32 s-1 for acetyl-CoA (AAC(6')-Ib, wild type); Escherichia coli [Vetting 2008]
- 2.4 s-1 for isepamicin (reaction with AAC (6')-Ib' domain); Pseudomonas aeruginosa [Kim 2007]
- 2.4 s-1 for kanamycin A (reaction with AAC (6')-Ib' domain); Pseudomonas aeruginosa [Kim 2007]
- 2.42 s-1 for sisomicin (pH 7.5, 25°C); uncultured bacterium [Xu 2017]
- 2.92 s-1 for amikacin (full length enzyme, pH 7.5, 25°C); Serratia marcescens [Green 2013]
- 2.93 s-1 for sisomicin (full length enzyme, pH 7.5, 25°C); Serratia marcescens [Green 2013]
- 25 s-1 for isepamicin (pH not specified in the publication, temperature not specified in the publication); Serratia marcescens [Tada 2016]
- 3.08 s-1 for neomycin B (AAC(6')-Ib, wild type); Escherichia coli [Vetting 2008]
- 3.21 s-1 for netilmicin (isolated AAC(6') domain, pH 7.5, 25°C); Serratia marcescens [Green 2013]
- 3.33 s-1 for gentamicin (isolated AAC(6') domain, pH 7.5, 25°C); Serratia marcescens [Green 2013]
- 3.5 s-1 for amikacin (reaction with AAC (6')-Ib' domain); Pseudomonas aeruginosa [Kim 2007]
- 3.73 s-1 for tobramycin (isolated AAC(6') domain, pH 7.5, 25°C); Serratia marcescens [Green 2013]
- 3.81 s-1 for kanamycin (full length enzyme, pH 7.5, 25°C); Serratia marcescens [Green 2013]
- 3.84 s-1 for tobramycin (full length enzyme, pH 7.5, 25°C); Serratia marcescens [Green 2013]
- 3.88 s-1 for ribostamycin (full length enzyme, pH 7.5, 25°C); Serratia marcescens [Green 2013]
- 5.23 s-1 for acetyl-CoA (AAC(6')-Ib-cr variant); Escherichia coli [Vetting 2008]
- 5.25 s-1 for kanamycin B (AAC(6')-Ib-cr variant); Escherichia coli [Vetting 2008]
- 5.35 s-1 for sisomicin (isolated AAC(6') domain, pH 7.5, 25°C); Serratia marcescens [Green 2013]
- 5.7 s-1 for ribostamycin (isolated AAC(6') domain, pH 7.5, 25°C); Serratia marcescens [Green 2013]
- 6 s-1 for neomycin (reaction with AAC (6')-Ib' domain); Pseudomonas aeruginosa [Kim 2007]
- 7.09 s-1 for amikacin (isolated AAC(6') domain, pH 7.5, 25°C); Serratia marcescens [Green 2013]
- 7.8 s-1 for neomycin (pH not specified in the publication, temperature not specified in the publication); Serratia marcescens [Tada 2016]
- 85 s-1 for dibekacin (pH not specified in the publication, temperature not specified in the publication); Serratia marcescens [Tada 2016]
- 9.06 s-1 for neomycin (full length enzyme, pH 7.5, 25°C); Serratia marcescens [Green 2013]

kcat/KM:
- 0.6 mM-1 s-1 for kanamycin (K 0.5 value, Hill coefficient 0.62, pH 7.5, 25°C); uncultured bacterium [Xu 2017]
- 1 mM-1 s-1 for isepamicin (pH not specified in the publication, temperature not specified in the publication); Stenotrophomonas maltophilia [Tada 2014]
- 1 mM-1 s-1 for kanamycin (pH not specified in the publication, temperature not specified in the publication); Stenotrophomonas maltophilia [Tada 2014]
- 1.84 mM-1 s-1 for gentamicin (kcat/S 0.5 value, Hill coefficient 1.84, pH 8.0, 37°C); Acinetobacter baumannii [Stogios 2017]
- 10 mM-1 s-1 for dibekacin (pH not specified in the publication, temperature not specified in the publication); Stenotrophomonas maltophilia [Tada 2014]
- 1080 mM-1 s-1 for netilmicin (full length enzyme, pH 7.5, 25°C); Serratia marcescens [Green 2013]
- 1090 mM-1 s-1 for sisomicin (isolated AAC(6') domain, pH 7.5, 25°C); Serratia marcescens [Green 2013]
- 133 mM-1 s-1 for kanamycin (isolated AAC(6') domain, pH 7.5, 25°C); Serratia marcescens [Green 2013]
- 1330 mM-1 s-1 for sisomicin (full length enzyme, pH 7.5, 25°C); Serratia marcescens [Green 2013]
- 150 mM-1 s-1 for dibekacin (pH not specified in the publication, temperature not specified in the publication); Serratia marcescens [Tada 2016]
- 16 mM-1 s-1 for arbekacin (pH not specified in the publication, temperature not specified in the publication); Stenotrophomonas maltophilia [Tada 2014]
- 189 mM-1 s-1 for kanamycin (full length enzyme, pH 7.5, 25°C); Serratia marcescens [Green 2013]
- 2 mM-1 s-1 for 2'-N-ethyl netilmicin (kcat/S 0.5 value, Hill coefficient 1.39, pH 8.0, 37°C); Acinetobacter baumannii [Stogios 2017]
- 2 mM-1 s-1 for amikacin (pH not specified in the publication, temperature not specified in the publication); Serratia marcescens [Tada 2016]
- 220 mM-1 s-1 for gentamicin (full length enzyme, pH 7.5, 25°C); Serratia marcescens [Green 2013]
- 234 mM-1 s-1 for gentamicin (isolated AAC(6') domain, pH 7.5, 25°C); Serratia marcescens [Green 2013]
- 24 mM-1 s-1 for tobramycin (pH not specified in the publication, temperature not specified in the publication); Serratia marcescens [Tada 2016]
- 243 mM-1 s-1 for ribostamycin (full length enzyme, pH 7.5, 25°C); Serratia marcescens [Green 2013]
- 25 mM-1 s-1 for neomycin (pH not specified in the publication, temperature not specified in the publication); Serratia marcescens [Tada 2016]
- 252 mM-1 s-1 for tobramycin (isolated AAC(6') domain, pH 7.5, 25°C); Serratia marcescens [Green 2013]
- 3.13 mM-1 s-1 for gentamicin (kcat/S 0.5 valuevalue, Hill coefficient 2.05, pH 8.0, 37°C); Acinetobacter haemolyticus [Stogios 2017]
- 3.56 mM-1 s-1 for arbekacin (kcat/S 0.5 value, Hill coefficient 2.5, pH 8.0, 37°C); Acinetobacter baumannii [Stogios 2017]
- 3.86 mM-1 s-1 for tobramicin (kcat/S 0.5 valuevalue, Hill coefficient 1.21, pH 8.0, 37°C); Acinetobacter haemolyticus [Stogios 2017]
- 32 mM-1 s-1 for kanamycin (pH not specified in the publication, temperature not specified in the publication); Serratia marcescens [Tada 2016]
- 32 mM-1 s-1 for netilmicin (pH not specified in the publication, temperature not specified in the publication); Serratia marcescens [Tada 2016]
- 34 mM-1 s-1 for neomycin (pH not specified in the publication, temperature not specified in the publication); Stenotrophomonas maltophilia [Tada 2014]
- 346 mM-1 s-1 for neomycin (isolated AAC(6') domain, pH 7.5, 25°C); Serratia marcescens [Green 2013]
- 38 mM-1 s-1 for sisomicin (pH not specified in the publication, temperature not specified in the publication); Stenotrophomonas maltophilia [Tada 2014]
- 394 mM-1 s-1 for neomycin (full length enzyme, pH 7.5, 25°C); Serratia marcescens [Green 2013]
- 4 mM-1 s-1 for amikacin (pH not specified in the publication, temperature not specified in the publication); Stenotrophomonas maltophilia [Tada 2014]
- 4 mM-1 s-1 for netilmicin (pH not specified in the publication, temperature not specified in the publication); Stenotrophomonas maltophilia [Tada 2014]
- 4.08 mM-1 s-1 for dibekacin (kcat/S 0.5 value, Hill coefficient 1.42, pH 8.0, 37°C); Acinetobacter baumannii [Stogios 2017]
- 4.86 mM-1 s-1 for sisomicin (kcat/S 0.5 value, Hill coefficient 1.93, pH 8.0, 37°C); Acinetobacter baumannii [Stogios 2017]
- 4.9 mM-1 s-1 for dibekacin (kcat/S 0.5 valuevalue, Hill coefficient 1.26, pH 8.0, 37°C); Acinetobacter haemolyticus [Stogios 2017]
- 4.98 mM-1 s-1 for amikacin (kcat/S 0.5 value, Hill coefficient 1.26, pH 8.0, 37°C); Acinetobacter baumannii [Stogios 2017]
- 41 mM-1 s-1 for sisomicin (pH not specified in the publication, temperature not specified in the publication); Serratia marcescens [Tada 2016]
- 43 mM-1 s-1 for tobramycin (K 0.5 value, Hill coefficient 2.3, pH 7.5, 25°C); uncultured bacterium [Xu 2017]
- 48 mM-1 s-1 for arbekacin (pH not specified in the publication, temperature not specified in the publication); Serratia marcescens [Tada 2016]
- 485 mM-1 s-1 for tobramycin (full length enzyme, pH 7.5, 25°C); Serratia marcescens [Green 2013]
- 5 mM-1 s-1 for kanamycin B (kcat/S 0.5 value, Hill coefficient 2.30, pH 8.0, 37°C); Acinetobacter baumannii [Stogios 2017]
- 5.23 mM-1 s-1 for butirosin A (kcat/S 0.5 value, Hill coefficient 2.03, pH 8.0, 37°C); Acinetobacter baumannii [Stogios 2017]
- 5.3 mM-1 s-1 for 2'-N-ethylnetilmicin (kcat/S 0.5 valuevalue, Hill coefficient 2.28, pH 8.0, 37°C); Acinetobacter haemolyticus [Stogios 2017]
- 5.54 mM-1 s-1 for arbekacin (kcat/S 0.5 valuevalue, Hill coefficient 2.19, pH 8.0, 37°C); Acinetobacter haemolyticus [Stogios 2017]
- 5.59 mM-1 s-1 for isepamicin (kcat/S 0.5 value, Hill coefficient 1.48, pH 8.0, 37°C); Acinetobacter baumannii [Stogios 2017]
- 52 mM-1 s-1 for gentamycin (K 0.5 value, Hill coefficient 3.14, pH 7.5, 25°C); uncultured bacterium [Xu 2017]
- 5250 mM-1 s-1 for amikacin (full length enzyme, pH 7.5, 25°C); Serratia marcescens [Green 2013]
- 6 mM-1 s-1 for tobramycin (pH not specified in the publication, temperature not specified in the publication); Stenotrophomonas maltophilia [Tada 2014]
- 6.1 mM-1 s-1 for ribostamycin (kcat/S 0.5 value, Hill coefficient 1.96, pH 8.0, 37°C); Acinetobacter haemolyticus [Stogios 2017]
- 6.18 mM-1 s-1 for butirosin A (kcat/S 0.5 valuevalue, Hill coefficient 1.77, pH 8.0, 37°C); Acinetobacter haemolyticus [Stogios 2017]
- 6.24 mM-1 s-1 for kanamycin B (kcat/S 0.5 valuevalue, Hill coefficient 1.93, pH 8.0, 37°C); Acinetobacter haemolyticus [Stogios 2017]
- 61 mM-1 s-1 for isepamicin (pH not specified in the publication, temperature not specified in the publication); Serratia marcescens [Tada 2016]
- 62.4 mM-1 s-1 for amikacin (isolated AAC(6') domain, pH 7.5, 25°C); Serratia marcescens [Green 2013]
- 64 mM-1 s-1 for sisomicin (K 0.5 value, Hill coefficient 4.39, pH 7.5, 25°C); uncultured bacterium [Xu 2017]
- 69 mM-1 s-1 for acetyl-CoA (K 0.5 value, Hill coefficient 1.77, pH 7.5, 25°C); uncultured bacterium [Xu 2017]
- 7.1 mM-1 s-1 for ribostamycin (kcat/S 0.5 value, Hill coefficient 1.92, pH 8.0, 37°C); Acinetobacter baumannii [Stogios 2017]
- 7.44 mM-1 s-1 for amikacin (kcat/S 0.5 value, Hill coefficient 1.55, pH 8.0, 37°C); Acinetobacter haemolyticus [Stogios 2017]
- 7.49 mM-1 s-1 for isepamicin (kcat/S 0.5 valuevalue, Hill coefficient 1.45, pH 8.0, 37°C); Acinetobacter haemolyticus [Stogios 2017]
- 7.59 mM-1 s-1 for neomycin C (kcat/S 0.5 value, Hill coefficient 2.05, pH 8.0, 37°C); Acinetobacter baumannii [Stogios 2017]
- 7.59 mM-1 s-1 for tobramicin (kcat/S 0.5 value, Hill coefficient 2.12, pH 8.0, 37°C); Acinetobacter baumannii [Stogios 2017]
- 7.7 mM-1 s-1 for neomycin C (kcat/S 0.5 value, Hill coefficient 1.43, pH 8.0, 37°C); Acinetobacter haemolyticus [Stogios 2017]
- 7.74 mM-1 s-1 for sisomicin (kcat/S 0.5 valuevalue, Hill coefficient 2.04, pH 8.0, 37°C); Acinetobacter haemolyticus [Stogios 2017]
- 8.4 mM-1 s-1 for acetyl-CoA (full length enzyme, pH 7.5, 25°C); Serratia marcescens [Green 2013]
- 82 mM-1 s-1 for acetyl-CoA (isolated AAC(6') domain, pH 7.5, 25°C); Serratia marcescens [Green 2013]
- 82.2 mM-1 s-1 for ribostamycin (isolated AAC(6') domain, pH 7.5, 25°C); Serratia marcescens [Green 2013]
- 829 mM-1 s-1 for netilmicin (isolated AAC(6') domain, pH 7.5, 25°C); Serratia marcescens [Green 2013]

Specific activity:
- equilibrium binding and the directly determined thermodynamic parameters for different aminoglycosides and acyl-CoA derivatives to the wild-type enzyme and two mutant enzymes c109A and C109A/C70A using fluorescence spectroscopy and isothermal titration calorimetry; Salmonella enterica [Hegde 2002]
- 0.304 µmol/min/mg; Staphylococcus aureus [Martel 1983]

Function:
- physiological function (Escherichia coli transformed with a plasmid containing aac(6')-Iaj exhibits decreased susceptibility to arbekacin, dibekacin, neomycin, netilmicin, sisomicin, and tobramycin); Pseudomonas aeruginosa [Tada 2013]
- physiological function (Escherichia coli transformed with a plasmid containing aac(6')-Iak exhibits decreased susceptibility to arbekacin, dibekacin, neomycin, netilmicin, sisomicin, and tobramycin); Stenotrophomonas maltophilia [Tada 2014]
- physiological function (the enzyme confers high-level heterologous resistance to the aminoglycosides gentamicin C, sisomicin, and tobramycin); uncultured bacterium [Xu 2017]
- physiological function (when expressed in the Escherichia coli JM83 strain, AAC(6')-Im produces resistance to a wide range of clinically important 4,6-disubstituted aminoglycosides with minimal inhibitory concentration values 8-128fold above those for the recipient strain); Escherichia coli [Smith 2017]

Expression:
- up-regulated (C-14T mutation in eis increases expression of aminoglycoside acetyltransferase eis); Mycobacterium tuberculosis [Zaunbrecher 2009]

Localisation:
- cytoplasm (evenly distributed); Escherichia coli [Dery 2003]

Post-translational modification:
- the enzyme catalyzes its own alpha-N-acetylation after posttranslational enzymaric deformylation and removal of the initiator Met; Salmonella enterica [Vetting 2004]

Variants:
- separation of the 3''-adenylyltransferase-aminoglycoside and 6'-acetyltransferase domains of the bifunctional enzyme, and comparison of their activity to that of the full-length enzyme; Serratia marcescens [Green 2013]
- C109A (mutation neither abolishes activity nor alters the biphasic inactivation by iodoacetamide); Salmonella enterica [Magnet 2001]
- C109A/C70A (mutant enzyme is not inactivated by iodoacetamide. Double mutant exhibits large increases in Km-values for both acetyl-CoA and aminoglycoside substrates); Salmonella enterica [Hegde 2002]
- C165A (mutant enzyme shows levels of resistance to both antibiotics no more than threefold lower than that for the wild type); Klebsiella pneumoniae [Shmara 2001]
- D117A (complete loss of the resistance phenotype against kanamycin and amikacin); Escherichia coli [Pourreza 2005]
- D120A (complete loss of the resistance phenotype against kanamycin and amikacin); Escherichia coli [Pourreza 2005]
- D99A (39fold decrease in the ratio of turnover number to Km-value for acetyl-CoA, 215fold decrease in the ratio of turnover number to Km-value for kanamycin A, 86fold decrease in the ratio of turnover number to Km-value for neamine); Enterococcus sp. [Boehr 2003]
- D99E (4.7fold decrease in the ratio of turnover number to Km-value for acetyl-CoA, 31fold decrease in the ratio of turnover number to Km-value for kanamycin A, 19.3fold decrease in the ratio of turnover number to Km-value for neamine, 134fold decrease in the ratio of turnover number to Km-value for fortimicin A); Enterococcus sp. [Boehr 2003]
- D99N (7fold decrease in the ratio of turnover number to Km-value for acetyl-CoA, 130fold decrease in the ratio of turnover number to Km-value for kanamycin A, 102fold decrease in the ratio of turnover number to Km-value for neamine); Enterococcus sp. [Boehr 2003]
- E167A (highly reduced ability to confer resistance to kanamycin and amikacin); Klebsiella pneumoniae [Shmara 2001]
- E172A (mutant enzyme shows levels of resistance to both antibiotics no more than threefold lower than that for the wild type); Klebsiella pneumoniae [Shmara 2001]
- E72A (mutation causes a notable reduction in affinity for both the 4,5- and 4,5-disubstituted classes of aminoglycosides, with the largest changes being an 83fold decrease in the affinity for the minimal substrate neamine and a 175fold reduction in Km-value for kanamycin); Enterococcus faecium [Draker 2004]
- F171G (the mutant enzyme is unable to confer resistance against amikacin, kanamycin, netilmicin and tobramicin); Klebsiella pneumoniae [Chavideh 1999]
- F171I (the mutant enzyme shows reduced resistance against amikacin, kanamycin, netilmicin and tobramicin); Klebsiella pneumoniae [Chavideh 1999]
- F171K (the mutant enzyme is unable to confer resistance against amikacin, kanamycin, netilmicin and tobramicin); Klebsiella pneumoniae [Chavideh 1999]
- F171L; Enterococcus faecium [Wright 1997]
- F171L (the mutant enzyme of enzyme variant Ib shows lower specific activity than the wild-type enzyme when either kanamycin or its semisynthetic derivative amikacin is used as substrate. Alteration of substrate specificity at 42°C. The acetylating activity for kanamycin is higher at 42°C than at 30°C, the ability to use amikacin as substrate is reduced at 42°C. Escherichia coli cells expressing the mutant enzyme are resistant the amikacin at 37°C but susceptible at 42°C); Klebsiella pneumoniae [Panaite 1998]
- F171L (the mutant enzyme shows reduced resistance against amikacin, kanamycin, netilmicin and tobramicin); Klebsiella pneumoniae [Chavideh 1999]
- F171M (the mutant enzyme is able to confer detectable resistance against amikacin, kanamycin, netilmicin and tobramicin, although the levels are considerably lower than those conferred by the wild-type enzyme); Klebsiella pneumoniae [Chavideh 1999]
- F171N (the mutant enzyme is unable to confer resistance against amikacin, kanamycin, netilmicin and tobramicin); Klebsiella pneumoniae [Chavideh 1999]
- F171S (the mutant enzyme is unable to confer resistance against amikacin, kanamycin, netilmicin and tobramicin); Klebsiella pneumoniae [Chavideh 1999]
- F171W (the mutant enzyme is able to confer detectable resistance against amikacin, kanamycin, netilmicin and tobramicin, although the levels are considerably lower than those conferred by the wild-type enzyme); Klebsiella pneumoniae [Chavideh 1999]
- G170A (mutant enzyme confers high-level resistance to kanamycin but loses the ability to confer resistance to amikacin); Klebsiella pneumoniae [Shmara 2001]
- G175A (mutant enzyme shows levels of resistance to both antibiotics no more than threefold lower than that for the wild type); Klebsiella pneumoniae [Shmara 2001]
- H74A (kinetic parameters reveal only a small effect of the mutation on enzyme activity, Km-values for acetyl-CoA and the 4,5- and 4,6-disubstituted aminoglycosides only differs by a range of 2-7.5fold compared to that of the wild-type enzyme, indicating no significant change in apparent affinity); Enterococcus faecium [Draker 2004]
- I163A (the percentage of loss of resistance to one of the two antibiotics, kanamycin and amikacin, is no more than twice the percentage of loss of resistance to the other antibiotic); Klebsiella pneumoniae [Shmara 2001]
- K168A (the percentage of loss of resistance to one of the two antibiotics, kanamycin and amikacin, is no more than twice the percentage of loss of resistance to the other antibiotic); Klebsiella pneumoniae [Shmara 2001]
- L119S (AAC(6')-Ib L119S. The AAC(6')-Ib protein is unable to efficiently modify gentamicin C1, 1.7% relative to sisomicin, however it is capable of modifying amikacin, 65.5% relative to sisomycin. The mutation results in a 2.8fold increase in acetylation of gentamicin C1, but causes an 8.7fold reduction in the ability to modify amikacin); Escherichia coli [Rather 1992]
- L160A (the percentage of loss of resistance to one of the two antibiotics, kanamycin and amikacin, is no more than twice the percentage of loss of resistance to the other antibiotic); Klebsiella pneumoniae [Shmara 2001]
- L76A (mutant enzyme shows virtually wild-type activity, with the biggest changes being a 3.6fold reduction in the apparent affinity for neomycin and a 3.7fold decrease in turnover number for amikacin); Enterococcus faecium [Draker 2004]
- L76P (mutant enzyme is impaired in both aminoglycoside recognition and catalysis, 2300fold decrease in the ratio of turnover number to Kb-value for neamine, 1300fold reduction in the ratio of turnover number to Kb-value for tobramycin, no detectable activity towardskanamycin A and amikacin); Enterococcus faecium [Draker 2004]
- N159A (mutant enzyme confers high-level resistance to kanamycin but loses the ability to confer resistance to amikacin); Klebsiella pneumoniae [Shmara 2001]
- P155A (the percentage of loss of resistance to one of the two antibiotics, kanamycin and amikacin, is no more than twice the percentage of loss of resistance to the other antibiotic); Klebsiella pneumoniae [Shmara 2001]
- P157A (the percentage of loss of resistance to one of the two antibiotics, kanamycin and amikacin, is no more than twice the percentage of loss of resistance to the other antibiotic); Klebsiella pneumoniae [Shmara 2001]
- Q174A (mutant enzyme shows levels of resistance to both antibiotics no more than threefold lower than that for the wild type); Klebsiella pneumoniae [Shmara 2001]
- R161A (mutant enzyme shows levels of resistance to both antibiotics no more than threefold lower than that for the wild type); Klebsiella pneumoniae [Tolmasky M.E. 1990]
- R164A (mutant enzyme shows levels of resistance to both antibiotics no more than threefold lower than that for the wild type); Klebsiella pneumoniae [Shmara 2001]
- R173A (mutant enzyme shows levels of resistance to both antibiotics no more than threefold lower than that for the wild type); Klebsiella pneumoniae [Shmara 2001]
- S119L (AAC(6')-IIa S119L. The AAC(6')-IIa protein modifies gentamicin C1 at 10.1% relative to sisomicin, however it shows low activity towards amikacin, 4.1% relative to sisomycin. The mutation results in a 4.8fold reduction in the acetylation of gentamicin C1, but causes an 2fold increase in the ability to modify amikacin); Escherichia coli [Rather 1992]
- S156A (mutant enzyme shows levels of resistance to both antibiotics no more than threefold lower than that for the wild type); Klebsiella pneumoniae [Shmara 2001]
- S158A (mutant enzyme shows levels of resistance to both antibiotics no more than threefold lower than that for the wild type); Klebsiella pneumoniae [Shmara 2001]
- S158A (the MICs of amikacin and kanamycin are higher than those for the wild-type enzyme); Klebsiella pneumoniae [Shmara 2001]
- S83L (the aac(6')-Ib‘ gene from strain BM2687 and the aac(6')-Ib gene from strain BM2656 show total identity with the exception of a C to T transition that results in a Ser to Leu substitution at position 83 of the deduced polypeptide. The enzyme encoded by aac(6')-Ib‘ shows resistance to gentamicin but not to amikacin. The enzyme encoded by aac(6')-Ib shows resistance to amikacin but not to gentamicin); Pseudomonas fluorescens [Lambert 1994]
- Y138A (catalytically inactive); uncultured bacterium [Xu 2017]
- Y147A (no detectable activity towardsamikacin); Enterococcus faecium [Draker 2004]
- Y147F (decrease in aminoglycoside affinity ranges from a 6fold decrease for tobramycin to a large 170fold change in KM-value for amikacin); Enterococcus faecium [Draker 2004]
- Y166A (mutant enzyme confers high-level resistance to kanamycin but loses the ability to confer resistance to amikacin); Klebsiella pneumoniae [Shmara 2001]
- Y80C (the mutant enzyme shows only marginal levels of activity when either amikacin, kanamycin, tobramycin or netilmicin is used as substrate); Klebsiella pneumoniae [Panaite 1998]
- Y96F (minor effects on the steady state kinetic parameters, largest effects for paromomycin, 5.5fold decrease in the ratio kcat /Km compared with wild-type); Enterococcus sp. [Boehr 2003]

References:
[Martel 1983] Martel, A.; Masson, M.; Moreau, N.; Le Goffic, F. Kinetic studies of aminoglycoside acetyltransferase and phosphotransferase from Staphylococcus aureus RPAL. Relationship between the two activities (1983), Eur. J. Biochem., 133, 515-521.
[Rather 1992] Rather, P.N.; Munayyer, H.; Mann, P.A.; Hare, R.S.; Miller, G.H.; Shaw, K.J. Genetic analysis of bacterial acetyltransferases: identification of amino acids determining the specificities of the aminoglycoside 6-N-acetyltransferase Ib and IIa proteins (1992), J. Bacteriol., 174, 3196-3203.
[Lambert 1994] Lambert, T.; Ploy, M.C.; Courvalin, P. A spontaneous point mutation in the aac(6')-Ib‘ gene results in altered substrate specificity of aminoglycoside 6'-N-acetyltransferase of a Pseudomonas fluorescens strain (1994), FEMS Microbiol. Lett., 115, 297-304.
[Chavideh 1999] Chavideh, R.; Sholly, S.; Panaite, D.; Tolmasky, M.E. Effects of F171 mutations in the 6'-N-acetyltransferase type Ib [AAC(6')-Ib] enzyme on susceptibility to aminoglycosides (1999), Antimicrob. Agents Chemother., 43, 2811-2812.
[Wright 1997] Wright, G.D.; Ladak, P. Overexpression and characterization of the chromosomal aminoglycoside 6'-N-acetyltransferase from Enterococcus faecium (1997), Antimicrob. Agents Chemother., 41, 956-960.
[Panaite 1998] Panaite, D.M.; Tolmasky, M.E. Characterization of mutants of the 6'-N-acetyltransferase encoded by the multiresistance transposon Tn1331: effect of Phe171-to-Leu171 and Tyr80-to-Cys80 substitutions (1998), Plasmid, 39, 123-133.
[Hegde 2002] Hegde, S.S.; Dam, T.K.; Brewer, C.F.; Blanchard, J.S. Thermodynamics of aminoglycoside and acyl-Coenzyme A binding to the Salmonella enterica AAC(6')-Iy aminoglycoside N-acetyltransferase (2002), Biochemistry, 41, 7519-7527.
[Magnet 2001] Magnet, S.; Lambert, T.; Courvalin, P.; Blanchard, J.S. Kinetic and mutagenic characterization of the chromosomally encoded Salmonella enterica AAC(6')-Iy aminoglycoside N-acetyltransferase (2001), Biochemistry, 40, 3700-3709.
[Shmara 2001] Shmara, A.; Weinsetel, N.; Dery, K.J.; Chavideh, R.; Tolmasky, M.E. Systematic analysis of a conserved region of the aminoglycoside 6'-N-acetyltransferase type Ib (2001), Antimicrob. Agents Chemother., 45, 3287-3292.
[Tolmasky M.E. 1990] Tolmasky M.E. Sequencing and expression of aadA, bla, and tnpR from the multiresistance transposon Tn1331 (1990), Plasmid, 24, 218-226.
[Dery 2003] Dery, K.J.; Soballe, B.; Witherspoon, M.S.; Bui, D.; Koch, R.; Sherratt, D.J.; Tolmasky, M.E. The aminoglycoside 6'-N-acetyltransferase type Ib encoded by Tn1331 is evenly distributed within the cell's cytoplasm (2003), Antimicrob. Agents Chemother., 47, 2897-2902.
[Pourreza 2005] Pourreza, A.; Witherspoon, M.; Fox, J.; Newmark, J.; Bui, D.; Tolmasky, M.E. Mutagenesis analysis of a conserved region involved in acetyl coenzyme A binding in the aminoglycoside 6'-N-acetyltransferase type Ib encoded by plasmid pJHCMW1 (2005), Antimicrob. Agents Chemother., 49, 2979-2982.
[Draker 2003] Draker, K.A.; Northrop, D.B.; Wright, G.D. Kinetic mechanism of the GCN5-related chromosomal aminoglycoside acetyltransferase AAC(6')-Ii from Enterococcus faecium: evidence of dimer subunit cooperativity (2003), Biochemistry, 42, 6565-6574.
[Draker 2004] Draker, K.A.; Wright, G.D. Molecular mechanism of the enterococcal aminoglycoside 6'-N-acetyltransferase': role of GNAT-conserved residues in the chemistry of antibiotic inactivation (2004), Biochemistry, 43, 446-454.
[Vetting 2004] Vetting, M.W.; Magnet, S.; Nieves, E.; Roderick, S.L.; Blanchard, J.S. A bacterial acetyltransferase capable of regioselective N-acetylation of antibiotics and histones (2004), Chem. Biol., 11, 565-573.
[Boehr 2003] Boehr, D.D.; Jenkins, S.I.; Wright, G.D. The molecular basis of the expansive substrate specificity of the antibiotic resistance enzyme aminoglycoside acetyltransferase-6'-aminoglycoside phosphotransferase-2". The role of Asp-99 as an active site base important for acetyl transfer (2003), J. Biol. Chem., 278, 12873-12880.
[Kim 2006] Kim, C.; Hesek, D.; Zajicek, J.; Vakulenko, S.B.; Mobashery, S. Characterization of the bifunctional aminoglycoside-modifying enzyme ANT(3)-Ii/AAC(6)-IId from Serratia marcescens (2006), Biochemistry, 45, 8368-8377.
[Kim 2007] Kim, C.; Villegas-Estrada, A.; Hesek, D.; Mobashery, S. Mechanistic characterization of the bifunctional aminoglycoside-modifying enzyme AAC(3)-Ib/AAC(6)-Ib from Pseudomonas aeruginosa (2007), Biochemistry, 46, 5270-5282.
[Chu 2008] Chu, X.; Wu, L.; Liu, X.; Li, N.; Li, D. Detection of broad-spectrum aminoglycoside antibiotics through fluorescence-labeling aminoglycoside acetyltransferase(6)-Ii (2008), Anal. Biochem., 376, 144-150.
[Vetting 2008] Vetting, M.W.; Park, C.H.; Hegde, S.S.; Jacoby, G.A.; Hooper, D.C.; Blanchard, J.S. Mechanistic and structural analysis of aminoglycoside N-acetyltransferase AAC(6)-Ib and its bifunctional, fluoroquinolone-active AAC(6)-Ib-cr variant (2008), Biochemistry, 47, 9825-9835.
[Zaunbrecher 2009] Zaunbrecher, M.A.; Sikes, R.D.; Metchock, B.; Shinnick, T.M.; Posey, J.E. Overexpression of the chromosomally encoded aminoglycoside acetyltransferase eis confers kanamycin resistance in Mycobacterium tuberculosis (2009), Proc. Natl. Acad. Sci. USA, 106, 20004-20009.
[Tada 2013] Tada, T.; Miyoshi-Akiyama, T.; Shimada, K.; Shimojima, M.; Kirikae, T. Novel 6'-N-aminoglycoside acetyltransferase AAC(6')-Iaj from a clinical isolate of Pseudomonas aeruginosa (2013), Antimicrob. Agents Chemother., 57, 96-100.
[Tada 2014] Tada, T.; Miyoshi-Akiyama, T.; Dahal, R.K.; Mishra, S.K.; Shimada, K.; Ohara, H.; Kirikae, T.; Pokhrel, B.M. Identification of a novel 6-N-aminoglycoside acetyltransferase, AAC(6)-Iak, from a multidrug-resistant clinical isolate of Stenotrophomonas maltophilia (2014), Antimicrob. Agents Chemother., 58, 6324-6327.
[Green 2013] Green, K.; Garneau-Tsodikova, S. Domain dissection and characterization of the aminoglycoside resistance enzyme ANT(3'')-Ii/AAC(6')-IId from Serratia marcescens (2013), Biochimie, 95, 1319-1325.
[Stogios 2017] Stogios, P.; Kuhn, M.; Evdokimova, E.; Law, M.; Courvalin, P.; Savchenko, A. Structural and biochemical characterization of Acinetobacter spp. aminoglycoside acetyltransferases highlights functional and evolutionary variation among antibiotic resistance enzymes (2017), ACS Infect. Dis., 3, 132-143 .
[Xu 2017] Xu, Z.; Stogios, P.J.; Quaile, A.T.; Forsberg, K.J.; Patel, S.; Skarina, T.; Houliston, S.; Arrowsmith, C.; Dantas, G.; Savchenko, A. Structural and functional survey of environmental aminoglycoside acetyltransferases reveals functionality of resistance enzymes (2017), ACS Infect. Dis., 3, 653-665 .
[Smith 2017] Smith, C.; Bhattacharya, M.; Toth, M.; Stewart, N.; Vakulenko, S. Aminoglycoside resistance profile and structural architecture of the aminoglycoside acetyltransferase AAC(6')-Im (2017), Microb. Cell, 4, 402-410 .
[Tada 2016] Tada, T.; Miyoshi-Akiyama, T.; Shimada, K.; Dahal, R.; Mishra, S.; Ohara, H.; Kirikae, T.; Pokhrel, B. A novel 6'-N-aminoglycoside acetyltransferase, AAC(6)-Ial, from a clinical isolate of Serratia marcescens (2016), Microb. Drug Resist., 22, 103-108 .